MNXR164198: reaction in the MetaNetX namespace

Reaction: an L-prolyl-[peptidyl-carrier protein] (MNXM1089803) + H(+) (MNXM1) + AMP (MNXM728294) = a holo-[L-prolyl-carrier protein] (MNXM1089878) + (L-Prolyl)adenylate (MNXM814648)
Mass and charge balanced.

The same reaction in each source database:
- MetaCyc RXN-19084: (L-prolyl)adenylate + a holo-[L-prolyl-carrier protein] => an L-prolyl-[peptidyl-carrier protein] + AMP + H+
